L-histidine biosynthesis in Leptothrix cholodnii (strain ATCC 51168 / LMG 8142 / SP-6) (Leptothrix discophora (strain SP-6))

Class: Amino-acid biosynthesis

Sub-pathway: L-histidine from 5-phospho-alpha-D-ribose 1-diphosphate
Step 1 of 9: ATP phosphoribosyltransferase, gene hisG (Lcho_1586), UniProt B1XX72, EC 2.4.2.17
  1-(5-phospho-beta-D-ribosyl)-ATP + diphosphate = 5-phospho-alpha-D-ribose 1-diphosphate + ATP [RHEA:18473]
  Location: Cytoplasm
  Evidence for the pathway: by sequence model
Step 3 of 9: Phosphoribosyl-AMP cyclohydrolase, gene hisI (Lcho_1611), UniProt B1XX97, EC 3.5.4.19
  1-(5-phospho-beta-D-ribosyl)-5'-AMP + H2O = 1-(5-phospho-beta-D-ribosyl)-5-[(5-phospho-beta-D-ribosylamino)methylideneamino]imidazole-4-carboxamide [RHEA:20049]
  Cofactors: Mg(2+), Zn(2+)
  Location: Cytoplasm
  Evidence for the pathway: by sequence model
Step 4 of 9: 1-(5-phosphoribosyl)-5-[(5-phosphoribosylamino)methylideneamino] imidazole-4-carboxamide isomerase, gene hisA (Lcho_1591), UniProt B1XX77, EC 5.3.1.16
  1-(5-phospho-beta-D-ribosyl)-5-[(5-phospho-beta-D-ribosylamino)methylideneamino]imidazole-4-carboxamide = 5-[(5-phospho-1-deoxy-D-ribulos-1-ylimino)methylamino]-1-(5-phospho-beta-D-ribosyl)imidazole-4-carboxamide [RHEA:15469]
  Location: Cytoplasm
  Evidence for the pathway: by sequence model
